# hsa-miR-215-3p

Organism: Homo sapiens
Source: miRTarBase
Content: experimentally tested microRNA to target interactions; genes are those of the organism named

Repressed targets with strong evidence (2):
- FOXM1 (forkhead box M1): Luciferase reporter assay, qRT-PCR, in vivo gain/loss-of-function experiments; PMID 31607224
- FOXO1 (forkhead box O1): Luciferase reporter assay, qRT-PCR, Western blot; PMID 28485164

Weak evidence from HITS-CLIP, PMID 19536157 (8):
- NLN (neurolysin)
- PURA (purine rich element binding protein A)
- TRAT1 (T cell receptor associated transmembrane adaptor 1)
- HOPX (HOP homeobox)
- KCNRG (potassium channel regulator)
- TUBD1 (tubulin delta 1)
- TENM1 (teneurin transmembrane protein 1)
- ABHD15 (abhydrolase domain containing 15)

Weak evidence from HITS-CLIP, PMID 22927820 (1):
- ACOT9 (acyl-CoA thioesterase 9)

Weak evidence from HITS-CLIP, PMID 23313552 (8):
- GNE (glucosamine (UDP-N-acetyl)-2-epimerase/N-acetylmannosamine kinase)
- LYRM4 (LYR motif containing 4)
- NRIP1 (nuclear receptor interacting protein 1)
- SFMBT2 (Scm like with four mbt domains 2)
- SLC26A2 (solute carrier family 26 member 2)
- SLC43A3 (solute carrier family 43 member 3)
- SMC1A (structural maintenance of chromosomes 1A)
- ZBTB10 (zinc finger and BTB domain containing 10)

Weak evidence from HITS-CLIP, PMID 23824327 (53):
- SLC60A2 (solute carrier family 60 member 2)
- KDELR1 (KDEL endoplasmic reticulum protein retention receptor 1)
- SGO1 (shugoshin 1)
- DEPTOR (DEP domain containing MTOR interacting protein)
- ZNF429 (zinc finger protein 429)
- ZWINT (ZW10 interacting kinetochore protein)
- MASTL (microtubule associated serine/threonine kinase like)
- PIGG (phosphatidylinositol glycan anchor biosynthesis class G (EMM blood group))
- VPS53 (VPS53 subunit of GARP complex)
- MTMR10 (myotubularin related protein 10)
- POGLUT3 (protein O-glucosyltransferase 3)
- ABCA6 (ATP binding cassette subfamily A member 6)
- YIPF4 (Yip1 domain family member 4)
- TMEM250 (transmembrane protein 250)
- CCDC142 (coiled-coil domain containing 142)
- SEPTIN3 (septin 3)
- ZNF106 (zinc finger protein 106)
- BMERB1 (bMERB domain containing 1)
- GARIN1A (golgi associated RAB2 interactor 1A)
- OPTN (optineurin)
- FADS6 (fatty acid desaturase 6)
- BRMS1L (BRMS1 like transcriptional repressor)
- FBXL2 (F-box and leucine rich repeat protein 2)
- ZSCAN23 (zinc finger and SCAN domain containing 23)
- KIAA0930 (KIAA0930)
- TRUB2 (TruB pseudouridine synthase family member 2)
- AKAIN1 (A-kinase anchor inhibitor 1)
- BDP1 (BDP1 general transcription factor IIIB subunit)
- KBTBD6 (kelch repeat and BTB domain containing 6)
- AK1 (adenylate kinase 1)
- PITPNB (phosphatidylinositol transfer protein beta)
- PXMP4 (peroxisomal membrane protein 4)
- NIFK (nucleolar protein interacting with the FHA domain of MKI67)
- FAXC (failed axon connections homolog, metaxin like GST domain containing)
- ZNF786 (zinc finger protein 786)
- STRN3 (striatin 3)
- SLC16A5 (solute carrier family 16 member 5)
- DSG2 (desmoglein 2)
- TDRD1 (tudor domain containing 1)
- CRISPLD2 (cysteine rich secretory protein LCCL domain containing 2)
- PGBD5 (piggyBac transposable element derived 5)
- ADCY2 (adenylate cyclase 2)
- KAT7 (lysine acetyltransferase 7)
- ZNF74 (zinc finger protein 74)
- GPR107 (G protein-coupled receptor 107)
- ICOSLG (inducible T cell costimulator ligand)
- COL9A1 (collagen type IX alpha 1 chain)
- MOCOS (molybdenum cofactor sulfurase)
- LMLN (leishmanolysin like peptidase)
- SLC35B4 (solute carrier family 35 member B4)
- ALG14 (ALG14 UDP-N-acetylglucosaminyltransferase subunit)
- PSMB2 (proteasome 20S subunit beta 2)
- ZYG11B (zyg-11 family member B, cell cycle regulator)

Weak evidence from HITS-CLIP, PMID 24906430 (4):
- RHBDL2 (rhomboid like 2)
- POM121L7P (POM121 transmembrane nucleoporin like 7 pseudogene)
- HEBP2 (heme binding protein 2)
- IDS (iduronate 2-sulfatase)

Weak evidence from HITS-CLIP, PMID 27418678 (10):
CKAP2L DARS1 DENND4C HSPA4L MTHFD1 NUP205 PIAS2 TEX22 ZFP14 ZNF417

Weak evidence from PAR-CLIP, PMID 20371350 (5):
PRKAG1, POLQ, TMEM120B, SLC29A1, TEAD1

Weak evidence from PAR-CLIP, PMID 21572407 (2):
- SPIRE1 (spire type actin nucleation factor 1)
- ZBTB8A (zinc finger and BTB domain containing 8A)

Weak evidence from PAR-CLIP, PMID 22012620 (4):
- CMTM6 (CKLF like MARVEL transmembrane domain containing 6)
- NAA50 (N-alpha-acetyltransferase 50, NatE catalytic subunit)
- KLF12 (KLF transcription factor 12)
- MAPK14 (mitogen-activated protein kinase 14)

Weak evidence from PAR-CLIP, PMID 22100165 (2):
RPP14, TMEM50A

Weak evidence from PAR-CLIP, PMID 23446348 (1):
RFT1

Weak evidence from PAR-CLIP, PMID 23592263 (5):
- LDB1 (LIM domain binding 1)
- USP37 (ubiquitin specific peptidase 37)
- AP4E1 (adaptor related protein complex 4 subunit epsilon 1)
- SLC38A1 (solute carrier family 38 member 1)
- LATS2 (large tumor suppressor kinase 2)

Weak evidence from PAR-CLIP, PMID 26701625 (2):
- FOSL1 (FOS like 1, AP-1 transcription factor subunit)
- TPPP (tubulin polymerization promoting protein)

Weak evidence from PAR-CLIP, PMID 27292025 (16):
MAPKAPK5, ECE1, ACER2, TFDP2, DBT, SPTLC2, RACGAP1, ZNF34, ORAI2, DCAF16, LRP10, KLHL7, SMYD4, ZNF320, GPSM2, REL
